# Rizatriptan
KEGG drug group DG00838

Class
  Analgesic
  DG01484  5-HT1B-receptor agonist
  DG01485  5-HT1D-receptor agonist
  DG01518  5-HT1B/1D-receptor agonist
  DG01943  Triptan

Members
  D08485  Rizatriptan (INN)
  D00675  Rizatriptan benzoate (JAN/USP)  <JP/US>
  D05740  Rizatriptan sulfate (USAN)

Comment
  ATC code: N02CC04
